ZNF287 (zinc finger protein 287)
Homo sapiens, CollecTRI2

Regulator class: DNA-binding transcription factor
Content: signed links from curated resources and from text mining of abstracts (ExTRI2); counts in brackets are statements of an increase or a decrease

Activated targets (2):
- IL4 (interleukin 4): ExTRI2; PMID 11093124
- IL5 (interleukin 5): ExTRI2; PMID 11093124
